A biochemical reaction

[Equation]
ATP + Deoxynucleoside <=> ADP + Deoxynucleoside 5'-phosphate

[Compounds]
ATP (C00002, C10H16N5O13P3)
ADP (C00008, C10H15N5O10P2)
Deoxynucleoside 5'-phosphate (C00676, C5H10O6PR)
Deoxynucleoside (C02269, C5H9O3R)

[Substrate-product pairs]
ATP / ADP (RC00002)
Deoxynucleoside 5'-phosphate / Deoxynucleoside (RC00017)

Name of this reaction: ATP:deoxynucleoside 5'-phosphotransferase
KEGG reaction R05806

[Enzymes]
deoxynucleoside kinase (EC 2.7.1.145)

[Cross-references]
RHEA: 12143
